Toll-Like Receptors and Corneal Innate Immunity
Toll-Like Receptors and Corneal Innate Immunity. Ashok Kumar, et al. Curr Mol Med. ;6(3):327-337. PMC2666391, Fig. (2)

TLRs such as TLR2, 4, and 5 at the cell surface of HCEC recognize PAMPs such as lipoproteins, LPS, and flagellin, respectively. Similarly nucleic acids released from damaged infected tissues or cells or captured from multiplying bacteria or viruses are recognized by TLRs such (TLR3, 7, 8, and 9) expressed in endosomes. The recognition of PAMPs by specific TLRs leads to the activation of cascade of intracellular signaling pathways in a MyD88 dependent or MyD88-independent manner. The MyD88-dependent pathway (all TLRs except TLR3) utilizes MyD88 which transduces signal through IRAK and TRAF6, leading to the activation of NF-κB pathways and production of proinflammatory cytokines and anti-microbial peptides. On the other hand, The MyD88-independent pathways, uses TRIF as an adaptor and transduces signal through TBK1 and IRF3/7, leading to the expression of IFNs and the IFN-induced genes. TLR2 and TLR4 also utilize non-TLR receptors such as CD14 and MD2 for initial binding of their ligands.

Text mining of the figure suggests these Homo sapiens genes: LTA, TLR4, TLR5, 100187907, TLR7, TLR8, TLR9, TLR3, IL6, ICAM1, MYD88, CD14
